L-proline biosynthesis in Burkholderia mallei (strain NCTC 10247)

Class: Amino-acid biosynthesis

Sub-pathway: L-glutamate 5-semialdehyde from L-glutamate
Step 1 of 2: Glutamate 5-kinase, gene proB (BMA10247_3261), UniProt A3MR91, EC 2.7.2.11
  L-glutamate + ATP = L-glutamyl 5-phosphate + ADP [RHEA:14877]
  Location: Cytoplasm
  Function: Catalyzes the transfer of a phosphate group to glutamate to form L-glutamate 5-phosphate.
  Evidence for the pathway: by sequence model
